Pathway figure: Genetics and Epigenetic Regulation in the Pathogenesis of Osteoarthritis
Paper: The Role of Genetics and Epigenetic Regulation in the Pathogenesis of Osteoarthritis. Kajetan Kiełbowski, et al. Int J Mol Sci. 2023 Jul;24(14):11655. PMC10381003, F3

Caption: Schematic and simplified IL-6 signalling pathway, its impact on OA-related metalloproteinases and selected polymorphisms associated with OA development or protection. ADAMTS—a disintegrin and metalloproteinase with thrombospondin motifs; IL-6—Interleukin-6; JAK—Janus kinase; MMP—matrix metalloproteinase; STAT3—signal transducer and activator of transcription 3; TGF-β—transforming growth factor β.
